Organism: Homo sapiens
Source: miRTarBase
Content: experimentally tested microRNA to target interactions; genes are those of the organism named

Repressed targets with strong evidence (9):
- CTNNB1 (catenin beta 1): Luciferase reporter assay, Western blot (site CUUGGUUGGUAGGGUGGGAGUGGUU); PMID 22421157
- NOTCH2 (notch receptor 2): Immunoprecipitaion (IP), Luciferase reporter assay, Western blotting (site auaauUUGUAGUUUUUAGUGAUa, uacauuucucuaaaAGUCAUa); PMID 34180127
- PSMG1 (proteasome assembly chaperone 1): Luciferase reporter assay, Western blot, Immunohistochemistry; PMID 26261507
- AXIN2 (axin 2): Luciferase reporter assay, Western blot (site CCUGGGGUCUGGCUUUGGUGA); PMID 22421157
- NCKAP1 (NCK associated protein 1): Luciferase reporter assay (site TTAGTGATTGGTGTGCCGGTCC, TATCACTATGGTGTGCCGGTCC); PMID 27704267
- EIF4E (eukaryotic translation initiation factor 4E): Luciferase reporter assay, qRT-PCR, Western blot (site UAGUGAU); PMID 26250586
- MARCKS (myristoylated alanine rich protein kinase C substrate): Luciferase reporter assay, qRT-PCR, Western blot; PMID 26722462
- LEF1 (lymphoid enhancer binding factor 1): Luciferase reporter assay, Western blot (site GGAGAUGGAAGCUUGUUGA, UCUGUUUUUAUUAGCCAAUUAGUGG); PMID 22421157
- PLCXD3 (phosphatidylinositol specific phospholipase C X domain containing 3): Immunohistochemistry, qRT-PCR, Western blot; PMID 27486773

Weak evidence from HITS-CLIP, PMID 19536157 (4):
- PSME3 (proteasome activator subunit 3)
- INSYN2B (inhibitory synaptic factor family member 2B)
- PCMTD1 (protein-L-isoaspartate (D-aspartate) O-methyltransferase domain containing 1)
- FANCD2 (FA complementation group D2)

Weak evidence from HITS-CLIP, PMID 23313552 (3):
ANKFY1, FYN, MANSC1

Weak evidence from HITS-CLIP, PMID 23824327 (13):
BMPR1A, BZW1, ENO4, FOXN3, GUF1, METTL14, MPLKIP, MYOZ3, PPM1L, RABGAP1L, RCOR1, SRSF1, ZNF207

Weak evidence from HITS-CLIP, PMID 24906430 (1):
REEP5

Weak evidence from PAR-CLIP, PMID 20371350 (3):
- FHL2 (four and a half LIM domains 2)
- STRBP (spermatid perinuclear RNA binding protein)
- TRIM71 (tripartite motif containing 71)

Weak evidence from PAR-CLIP, PMID 21572407 (8):
REL, RAMAC, FOXO1, CCT4, SRSF10, OGT, SMIM13, XIAP

Weak evidence from PAR-CLIP, PMID 22012620 (6):
- ADARB2 (adenosine deaminase RNA specific B2 (inactive))
- CHMP3 (charged multivesicular body protein 3)
- DCDC2 (doublecortin domain containing 2)
- EIF4E3 (eukaryotic translation initiation factor 4E family member 3)
- RNF103-CHMP3 (RNF103-CHMP3 readthrough)
- SYNM (synemin)

Weak evidence from PAR-CLIP, PMID 23446348 (5):
PTP4A2 PER1 SCUBE1 AMER1 GALK2

Weak evidence from PAR-CLIP, PMID 23592263 (2):
- ARF3 (ARF GTPase 3)
- PELO (pelota mRNA surveillance and ribosome rescue factor)

Weak evidence from PAR-CLIP, PMID 26701625 (2):
- KIAA0930 (KIAA0930)
- PHF12 (PHD finger protein 12)

Weak evidence from PAR-CLIP, PMID 27292025 (3):
- KDELR1 (KDEL endoplasmic reticulum protein retention receptor 1)
- SCRG1 (stimulator of chondrogenesis 1)
- AGO2 (argonaute RISC catalytic component 2)

microRNA: hsa-miR-34c-3p
